GAS signalling
Organism: Homo sapiens
Source: CellChatDB v2

Ligand -> receptor pairs (+ joins subunits):
- GAS6 -> AXL (secreted signaling; PMID 27801848)
- GAS6 -> MERTK (secreted signaling; PMID 27801848)
- GAS6 -> TYRO3 (secreted signaling; PMID 27801848)

Ligand-side genes: GAS6 (Growth arrest-specific protein 6)
Receptor genes: AXL (Tyrosine-protein kinase receptor UFO); MERTK (Tyrosine-protein kinase Mer); TYRO3 (Tyrosine-protein kinase receptor TYRO3)